EC 3.4.21.83: Oligopeptidase B (BRENDA) (part 1 of 6)
Reaction: Hydrolysis of -Arg-/-, -Lys-/- bonds in oligopeptides, even when P1' residue is proline
Class: Hydrolases > Acting on peptide bonds (peptidases) > Serine endopeptidases
Synonyms: Proteinase, Escherichia coli alkaline, II, Protease II, PSP, OpdB, Tb-OP, Tc-OP, oligopeptidase B, La_OpB, OP-Tb, Opd B, Tc 120, OPB, trypsin-like protease, OPBTc, Spro_3467, oligopeptidase B2, oligopeptidase B-like, OPB2

Protein in Trypanosoma brucei: studied in [Hemerly 2003, Morty 2005a, Rea 2006, Mohd Ismail 2010, Fukumoto 2013]; Tb11.52.0003 (Q382P7) [Coetzer 2008]
Substrates and products in Trypanosoma brucei: 2-aminobenzoyl-ADGRGAGQ-N-(2,4-dinitrophenyl)ethylenediamine + H2O -> 2-aminobenzoyl-ADGR + GAGQ-N-(2,4-dinitrophenyl)ethylenediamine [Hemerly 2003]; 2-aminobenzoyl-AEGRGAGQ-N-(2,4-dinitrophenyl)ethylenediamine + H2O -> 2-aminobenzoyl-AEGR + GAGQ-N-(2,4-dinitrophenyl)ethylenediamine [Hemerly 2003]; 2-aminobenzoyl-AFGRGAGQ-N-(2,4-dinitrophenyl)ethylenediamine + H2O -> 2-aminobenzoyl-AFGR + GAGQ-N-(2,4-dinitrophenyl)ethylenediamine [Hemerly 2003]; 2-aminobenzoyl-AGDRGAGQ-N-(2,4-dinitrophenyl)ethylenediamine + H2O -> 2-aminobenzoyl-AGDR + GAGQ-N-(2,4-dinitrophenyl)ethylenediamine [Hemerly 2003]; 2-aminobenzoyl-AGERGAGQ-N-(2,4-dinitrophenyl)ethylenediamine + H2O -> 2-aminobenzoyl-AGER + GAGQ-N-(2,4-dinitrophenyl)ethylenediamine [Hemerly 2003]; 2-aminobenzoyl-AGFRGAGQ-N-(2,4-dinitrophenyl)ethylenediamine + H2O -> 2-aminobenzoyl-AGFR + GAGQ-N-(2,4-dinitrophenyl)ethylenediamine [Hemerly 2003]; 2-aminobenzoyl-AGGR + GAPQ-N-(2,4-dinitrophenyl)ethylenediamine + H2O -> 2-aminobenzoyl-AGGR + GAPQ-N-(2,4-dinitrophenyl)ethylenediamine [Hemerly 2003]; 2-aminobenzoyl-AGGRDAGQ-N-(2,4-dinitrophenyl)ethylenediamine + H2O -> 2-aminobenzoyl-AGGR + DAGQ-N-(2,4-dinitrophenyl)ethylenediamine [Hemerly 2003]; 2-aminobenzoyl-AGGREAGQ-N-(2,4-dinitrophenyl)ethylenediamine + H2O -> 2-aminobenzoyl-AGGR + EAGQ-N-(2,4-dinitrophenyl)ethylenediamine [Hemerly 2003]; 2-aminobenzoyl-AGGRFAGQ-N-(2,4-dinitrophenyl)ethylenediamine + H2O -> 2-aminobenzoyl-AGGR + FAGQ-N-(2,4-dinitrophenyl)ethylenediamine [Hemerly 2003]; 2-aminobenzoyl-AGGRGADQ-N-(2,4-dinitrophenyl)ethylenediamine + H2O -> 2-aminobenzoyl-AGGR + GADQ-N-(2,4-dinitrophenyl)ethylenediamine [Hemerly 2003]; 2-aminobenzoyl-AGGRGAFQ-N-(2,4-dinitrophenyl)ethylenediamine + H2O -> 2-aminobenzoyl-AGGR + GAFQ-N-(2,4-dinitrophenyl)ethylenediamine [Hemerly 2003]; 2-aminobenzoyl-AGGRGAGQ-N-(2,4-dinitrophenyl)ethylenediamine + H2O -> 2-aminobenzoyl-AGGR + GAGQ-N-(2,4-dinitrophenyl)ethylenediamine [Hemerly 2003]; 2-aminobenzoyl-AGGRGAHQ-N-(2,4-dinitrophenyl)ethylenediamine + H2O -> 2-aminobenzoyl-AGGR + GAHQ-N-(2,4-dinitrophenyl)ethylenediamine [Hemerly 2003]; 2-aminobenzoyl-AGGRGAIQ-N-(2,4-dinitrophenyl)ethylenediamine + H2O -> 2-aminobenzoyl-AGGR + GAIQ-N-(2,4-dinitrophenyl)ethylenediamine [Hemerly 2003]; 2-aminobenzoyl-AGGRGALQ-N-(2,4-dinitrophenyl)ethylenediamine + H2O -> 2-aminobenzoyl-AGGR + GALQ-N-(2,4-dinitrophenyl)ethylenediamine [Hemerly 2003]; 2-aminobenzoyl-AGGRGAMQ-N-(2,4-dinitrophenyl)ethylenediamine + H2O -> 2-aminobenzoyl-AGGR + GAMQ-N-(2,4-dinitrophenyl)ethylenediamine [Hemerly 2003]
Substrates and products in Trypanosoma brucei: 2-aminobenzoyl-AGGRGANQ-N-(2,4-dinitrophenyl)ethylenediamine + H2O -> 2-aminobenzoyl-AGGR + GANQ-N-(2,4-dinitrophenyl)ethylenediamine [Hemerly 2003]; 2-aminobenzoyl-AGGRGAPQ-N-(2,4-dinitrophenyl)ethylenediamine + H2O -> 2-aminobenzoyl-AGGR + GAPQ-N-(2,4-dinitrophenyl)ethylenediamine [Hemerly 2003]; 2-aminobenzoyl-AGGRGAQ-N-(2,4-dinitrophenyl)ethylenediamine + H2O -> ? [Hemerly 2003]; 2-aminobenzoyl-AGGRGAQQ-N-(2,4-dinitrophenyl)ethylenediamine + H2O -> 2-aminobenzoyl-AGGR + GAQQ-N-(2,4-dinitrophenyl)ethylenediamine [Hemerly 2003]; 2-aminobenzoyl-AGGRGASQ-N-(2,4-dinitrophenyl)ethylenediamine + H2O -> 2-aminobenzoyl-AGGR + GASQ-N-(2,4-dinitrophenyl)ethylenediamine [Hemerly 2003]; 2-aminobenzoyl-AGGRGATQ-N-(2,4-dinitrophenyl)ethylenediamine + H2O -> 2-aminobenzoyl-AGGR + GATQ-N-(2,4-dinitrophenyl)ethylenediamine [Hemerly 2003]; 2-aminobenzoyl-AGGRGAVQ-N-(2,4-dinitrophenyl)ethylenediamine + H2O -> 2-aminobenzoyl-AGGR + GAVQ-N-(2,4-dinitrophenyl)ethylenediamine [Hemerly 2003]; 2-aminobenzoyl-AGGRGAYQ-N-(2,4-dinitrophenyl)ethylenediamine + H2O -> 2-aminobenzoyl-AGGR + GAYQ-N-(2,4-dinitrophenyl)ethylenediamine [Hemerly 2003]; 2-aminobenzoyl-AGGRGDGQ-N-(2,4-dinitrophenyl)ethylenediamine + H2O -> 2-aminobenzoyl-AGGR + GDGQ-N-(2,4-dinitrophenyl)ethylenediamine [Hemerly 2003]; 2-aminobenzoyl-AGGRGEGQ-N-(2,4-dinitrophenyl)ethylenediamine + H2O -> 2-aminobenzoyl-AGGR + GEGQ-N-(2,4-dinitrophenyl)ethylenediamine [Hemerly 2003]; 2-aminobenzoyl-AGGRGFGQ-N-(2,4-dinitrophenyl)ethylenediamine + H2O -> 2-aminobenzoyl-AGGR + GFGQ-N-(2,4-dinitrophenyl)ethylenediamine [Hemerly 2003]; 2-aminobenzoyl-AGGRGGGQ-N-(2,4-dinitrophenyl)ethylenediamine + H2O -> 2-aminobenzoyl-AGGR + GGGQ-N-(2,4-dinitrophenyl)ethylenediamine [Hemerly 2003]; 2-aminobenzoyl-AGGRGGGQG-N-(2,4-dinitrophenyl)ethylenediamine + H2O -> 2-aminobenzoyl-AGGR + GGGQG-N-(2,4-dinitrophenyl)ethylenediamine [Hemerly 2003]; 2-aminobenzoyl-AGGRGHGQ-N-(2,4-dinitrophenyl)ethylenediamine + H2O -> 2-aminobenzoyl-AGGR + GHGQ-N-(2,4-dinitrophenyl)ethylenediamine [Hemerly 2003]; 2-aminobenzoyl-AGGRGIGQ-N-(2,4-dinitrophenyl)ethylenediamine + H2O -> 2-aminobenzoyl-AGGR + GIGQ-N-(2,4-dinitrophenyl)ethylenediamine [Hemerly 2003]; 2-aminobenzoyl-AGGRGLGQ-N-(2,4-dinitrophenyl)ethylenediamine + H2O -> 2-aminobenzoyl-AGGR + GLGQ-N-(2,4-dinitrophenyl)ethylenediamine [Hemerly 2003]; 2-aminobenzoyl-AGGRGMGQ-N-(2,4-dinitrophenyl)ethylenediamine + H2O -> 2-aminobenzoyl-AGGR + GMGQ-N-(2,4-dinitrophenyl)ethylenediamine [Hemerly 2003]
Substrates and products in Trypanosoma brucei: 2-aminobenzoyl-AGGRGNGQ-N-(2,4-dinitrophenyl)ethylenediamine + H2O -> 2-aminobenzoyl-AGGR + GNGQ-N-(2,4-dinitrophenyl)ethylenediamine [Hemerly 2003]; 2-aminobenzoyl-AGGRGPGQ-N-(2,4-dinitrophenyl)ethylenediamine + H2O -> 2-aminobenzoyl-AGGR + GPGQ-N-(2,4-dinitrophenyl)ethylenediamine [Hemerly 2003]; 2-aminobenzoyl-AGGRGQGQ-N-(2,4-dinitrophenyl)ethylenediamine + H2O -> 2-aminobenzoyl-AGGR + GQGQ-N-(2,4-dinitrophenyl)ethylenediamine [Hemerly 2003]; 2-aminobenzoyl-AGGRGSGQ-N-(2,4-dinitrophenyl)ethylenediamine + H2O -> 2-aminobenzoyl-AGGRG + Ser-Gly-Gln-N-(2,4-dinitrophenyl)ethylenediamine [Hemerly 2003]; 2-aminobenzoyl-AGGRGTGQ-N-(2,4-dinitrophenyl)ethylenediamine + H2O -> 2-aminobenzoyl-AGGR + GTGQ-N-(2,4-dinitrophenyl)ethylenediamine + H2O [Hemerly 2003]; 2-aminobenzoyl-AGGRGVGQ-N-(2,4-dinitrophenyl)ethylenediamine + H2O -> 2-aminobenzoyl-AGGR + GVGQ-N-(2,4-dinitrophenyl)ethylenediamine [Hemerly 2003]; 2-aminobenzoyl-AGGRGYGQ-N-(2,4-dinitrophenyl)ethylenediamine + H2O -> 2-aminobenzoyl-AGGR + GYGQ-N-(2,4-dinitrophenyl)ethylenediamine [Hemerly 2003]; 2-aminobenzoyl-AGGRHAGQ-N-(2,4-dinitrophenyl)ethylenediamine + H2O -> 2-aminobenzoyl-AGGR + HAGQ-N-(2,4-dinitrophenyl)ethylenediamine [Hemerly 2003]; 2-aminobenzoyl-AGGRIAGQ-N-(2,4-dinitrophenyl)ethylenediamine + H2O -> 2-aminobenzoyl-AGGR + IAGQ-N-(2,4-dinitrophenyl)ethylenediamine [Hemerly 2003]; 2-aminobenzoyl-AGGRLAGQ-N-(2,4-dinitrophenyl)ethylenediamine + H2O -> 2-aminobenzoyl-AGGR + LAGQ-N-(2,4-dinitrophenyl)ethylenediamine [Hemerly 2003]; 2-aminobenzoyl-AGGRMAGQ-N-(2,4-dinitrophenyl)ethylenediamine + H2O -> 2-aminobenzoyl-AGGR + MAGQ-N-(2,4-dinitrophenyl)ethylenediamine [Hemerly 2003]; 2-aminobenzoyl-AGGRNAGQ-N-(2,4-dinitrophenyl)ethylenediamine + H2O -> 2-aminobenzoyl-AGGR + NAGQ-N-(2,4-dinitrophenyl)ethylenediamine [Hemerly 2003]; 2-aminobenzoyl-AGGRPAGQ-N-(2,4-dinitrophenyl)ethylenediamine + H2O -> 2-aminobenzoyl-AGGR + PAGQ-N-(2,4-dinitrophenyl)ethylenediamine [Hemerly 2003]; 2-aminobenzoyl-AGGRQAGQ-N-(2,4-dinitrophenyl)ethylenediamine + H2O -> 2-aminobenzoyl-AGGR + QAGQ-N-(2,4-dinitrophenyl)ethylenediamine [Hemerly 2003]; 2-aminobenzoyl-AGGRSAGQ-N-(2,4-dinitrophenyl)ethylenediamine + H2O -> 2-aminobenzoyl-AGGR + SAGQ-N-(2,4-dinitrophenyl)ethylenediamine [Hemerly 2003]; 2-aminobenzoyl-AGGRTAGQ-N-(2,4-dinitrophenyl)ethylenediamine + H2O -> 2-aminobenzoyl-AGGR + TAGQ-N-(2,4-dinitrophenyl)ethylenediamine [Hemerly 2003]; 2-aminobenzoyl-AGGRVAGQ-N-(2,4-dinitrophenyl)ethylenediamine + H2O -> 2-aminobenzoyl-AGGR + VAGQ-N-(2,4-dinitrophenyl)ethylenediamine [Hemerly 2003]
Substrates and products in Trypanosoma brucei: 2-aminobenzoyl-AGGRYAGQ-N-(2,4-dinitrophenyl)ethylenediamine + H2O -> 2-aminobenzoyl-AGGR + YAGQ-N-(2,4-dinitrophenyl)ethylenediamine [Hemerly 2003]; 2-aminobenzoyl-AGHRGAGQ-N-(2,4-dinitrophenyl)ethylenediamine + H2O -> 2-aminobenzoyl-AGHR + GAGQ-N-(2,4-dinitrophenyl)ethylenediamine [Hemerly 2003]; 2-aminobenzoyl-AGIRGAGQ-N-(2,4-dinitrophenyl)ethylenediamine + H2O -> 2-aminobenzoyl-AGIR + GAGQ-N-(2,4-dinitrophenyl)ethylenediamine [Hemerly 2003]; 2-aminobenzoyl-AGKRGAGQ-N-(2,4-dinitrophenyl)ethylenediamine + H2O -> 2-aminobenzoyl-AGKR + GAGQ-N-(2,4-dinitrophenyl)ethylenediamine [Hemerly 2003]; 2-aminobenzoyl-AGLRGAGQ-N-(2,4-dinitrophenyl)ethylenediamine + H2O -> 2-aminobenzoyl-AGLR + GAGQ-N-(2,4-dinitrophenyl)ethylenediamine [Hemerly 2003]; 2-aminobenzoyl-AGMRGAGQ-N-(2,4-dinitrophenyl)ethylenediamine + H2O -> 2-aminobenzoyl-AGMR + GAGQ-N-(2,4-dinitrophenyl)ethylenediamine [Hemerly 2003]; 2-aminobenzoyl-AGNRGAGQ-N-(2,4-dinitrophenyl)ethylenediamine + H2O -> 2-aminobenzoyl-AGNR + GAGQ-N-(2,4-dinitrophenyl)ethylenediamine [Hemerly 2003]; 2-aminobenzoyl-AGPRGAGQ-N-(2,4-dinitrophenyl)ethylenediamine + H2O -> 2-aminobenzoyl-AGPR + GAGQ-N-(2,4-dinitrophenyl)ethylenediamine [Hemerly 2003]; 2-aminobenzoyl-AGQRGAGQ-N-(2,4-dinitrophenyl)ethylenediamine + H2O -> 2-aminobenzoyl-AGQR + GAGQ-N-(2,4-dinitrophenyl)ethylenediamine [Hemerly 2003]; 2-aminobenzoyl-AGRRGAGQ-N-(2,4-dinitrophenyl)ethylenediamine + H2O -> 2-aminobenzoyl-AGRR + GAGQ-N-(2,4-dinitrophenyl)ethylenediamine [Hemerly 2003]; 2-aminobenzoyl-AGRRRAQ-N-(2,4-dinitrophenyl)ethylenediamine + H2O -> ? [Hemerly 2003]; 2-aminobenzoyl-AGSRGAGQ-N-(2,4-dinitrophenyl)ethylenediamine + H2O -> 2-aminobenzoyl-AGSR + GAGQ-N-(2,4-dinitrophenyl)ethylenediamine [Hemerly 2003]; 2-aminobenzoyl-AGTRGAGQ-N-(2,4-dinitrophenyl)ethylenediamine + H2O -> 2-aminobenzoyl-AGTR + GAGQ-N-(2,4-dinitrophenyl)ethylenediamine [Hemerly 2003]; 2-aminobenzoyl-AGVRGAGQ-N-(2,4-dinitrophenyl)ethylenediamine + H2O -> 2-aminobenzoyl-AGVR + GAGQ-N-(2,4-dinitrophenyl)ethylenediamine [Hemerly 2003]; 2-aminobenzoyl-AGYRGAGQ-N-(2,4-dinitrophenyl)ethylenediamine + H2O -> 2-aminobenzoyl-AGYR + GAGQ-N-(2,4-dinitrophenyl)ethylenediamine [Hemerly 2003]; 2-aminobenzoyl-AHGRGAGQ-N-(2,4-dinitrophenyl)ethylenediamine + H2O -> 2-aminobenzoyl-AHGR + GAGQ-N-(2,4-dinitrophenyl)ethylenediamine [Hemerly 2003]; 2-aminobenzoyl-AHKRYSHQ-N-(2,4-dinitrophenyl)ethylenediamine + H2O -> ? [Hemerly 2003]; 2-aminobenzoyl-AIGRGAGQ-N-(2,4-dinitrophenyl)ethylenediamine + H2O -> 2-aminobenzoyl-AIGR + GAGQ-N-(2,4-dinitrophenyl)ethylenediamine [Hemerly 2003]
Substrates and products in Trypanosoma brucei: 2-aminobenzoyl-ALGRGAGQ-N-(2,4-dinitrophenyl)ethylenediamine + H2O -> 2-aminobenzoyl-ALGR + GAGQ-N-(2,4-dinitrophenyl)ethylenediamine [Hemerly 2003]; 2-aminobenzoyl-AMGRGAGQ-N-(2,4-dinitrophenyl)ethylenediamine + H2O -> 2-aminobenzoyl-AMGR + GAGQ-N-(2,4-dinitrophenyl)ethylenediamine [Hemerly 2003]; 2-aminobenzoyl-AMRRTISQ-N-(2,4-dinitrophenyl)ethylenediamine + H2O -> ? [Hemerly 2003]; 2-aminobenzoyl-ANGRGAGQ-N-(2,4-dinitrophenyl)ethylenediamine + H2O -> 2-aminobenzoyl-ANGR + GAGQ-N-(2,4-dinitrophenyl)ethylenediamine [Hemerly 2003]; 2-aminobenzoyl-APGRGAGQ-N-(2,4-dinitrophenyl)ethylenediamine + H2O -> 2-aminobenzoyl-APGR + GAGQ-N-(2,4-dinitrophenyl)ethylenediamine [Hemerly 2003]; 2-aminobenzoyl-AQGRGAGQ-N-(2,4-dinitrophenyl)ethylenediamine + H2O -> 2-aminobenzoyl-AQGR + GAGQ-N-(2,4-dinitrophenyl)ethylenediamine [Hemerly 2003]; 2-aminobenzoyl-ASGRGAGQ-N-(2,4-dinitrophenyl)ethylenediamine + H2O -> 2-aminobenzoyl-ASGR + GAGQ-N-(2,4-dinitrophenyl)ethylenediamine [Hemerly 2003]; 2-aminobenzoyl-ATGRGAGQ-N-(2,4-dinitrophenyl)ethylenediamine + H2O -> 2-aminobenzoyl-ATGR + GAGQ-N-(2,4-dinitrophenyl)ethylenediamine [Hemerly 2003]; 2-aminobenzoyl-AVGRGAGQ-N-(2,4-dinitrophenyl)ethylenediamine + H2O -> 2-aminobenzoyl-AVGR + GAGQ-N-(2,4-dinitrophenyl)ethylenediamine [Hemerly 2003]; 2-aminobenzoyl-AYGRGAGQ-N-(2,4-dinitrophenyl)ethylenediamine + H2O -> 2-aminobenzoyl-AYGR + GAGQ-N-(2,4-dinitrophenyl)ethylenediamine [Hemerly 2003]; 2-aminobenzoyl-FRQ-N-(2,4-dinitrophenyl)ethylenediamine + H2O -> ? [Hemerly 2003]; 2-aminobenzoyl-FRSSR-N-(2,4-dinitrophenyl)ethylenediamine + H2O -> 2-aminobenzoyl-Phe-Arg + Ser-Ser-Arg-N-(2,4-dinitrophenyl)ethylenediamine [Hemerly 2003]; 2-aminobenzoyl-GFSPFRSSRIGIKEEQ-N-(2,4-dinitrophenyl)ethylenediamine + H2O -> 2-aminobenzoyl-GFSPFR + SSRIGIKEEQ-N-(2,4-dinitrophenyl)ethylenediamine [Hemerly 2003]; 2-aminobenzoyl-GFSPFRSSRQ-N-(2,4-dinitrophenyl)ethylenediamine + H2O -> ? [Hemerly 2003]; 2-aminobenzoyl-LGMISLMKRPQ-N-(2,4-dinitrophenyl)ethylenediamine + H2O -> 2-aminobenzoyl-LGMISLMK + Arg-Pro-Gln-N-(2,4-dinitrophenyl)ethylenediamine [Hemerly 2003]; 2-aminobenzoyl-MISLMKRPQ-N-(2,4-dinitrophenyl)ethylenediamine + H2O -> 2-aminobenzoyl-MISLMK + Arg-Pro-Gln-N-(2,4-dinitrophenyl)ethylenediamine [Hemerly 2003]; 2-aminobenzoyl-RPPGFSPFRQ-N-(2,4-dinitrophenyl)ethylenediamine + H2O -> 2-aminobenzoyl-RPPGFSPFR + Gln-N-(2,4-dinitrophenyl)ethylenediamine [Hemerly 2003]; 2-aminobenzoyl-RPPGFSPFRSSRQ-N-(2,4-dinitrophenyl)ethylenediamine + H2O -> 2-aminobenzoyl-RPPGFSPFR + Ser-Ser-Arg-Gln-N-(2,4-dinitrophenyl)ethylenediamine [Hemerly 2003]
Substrates and products in Trypanosoma brucei: benzyloxycarbonyl-Arg-Arg-7-amido-4-methylcoumarin + H2O -> ? [Hemerly 2003]; benzyloxycarbonyl-Phe-Arg-7-amido-4-methylcoumarin + H2O -> benzyloxycarbonyl-Phe-Arg + 7-amino-4-methylcoumarin [Hemerly 2003, Fukumoto 2013]; N-benzyloxycarbonyl-Arg-Arg-4-methylcoumaryl-7-amide + H2O -> ? [Morty 2005a]; adrenocorticotropic hormone + H2O -> SYSMEHFR + WGK + WGKPVGK + VYP [Mohd Ismail 2010]; benzoyl-L-Arg-7-amido-4-methylcoumarin + H2O -> benzoyl-L-Arg + 7-amino-4-methylcoumarin [Mohd Ismail 2010]; benzyloxycarbonyl-L-Arg-7-amido-4-methylcoumarin + H2O -> benzyloxycarbonyl-L-Arg + 7-amino-4-methylcoumarin [Mohd Ismail 2010]; benzyloxycarbonyl-L-Phe-L-Arg-7-amido-4-methylcoumarin + H2O -> benzyloxycarbonyl-L-Phe-L-Arg + 7-amino-4-methylcoumarin [Mohd Ismail 2010]; Glucagon + H2O -> ? (wild type enzyme cleaves Lys12-Tyr13, Arg17-Arg18, and Arg18-Ala19 bonds of glucagon) [Mohd Ismail 2010]; benzoyl-Arg-7-amido-4-methylcoumarin + H2O -> benzoyl-Arg + 7-amino-4-methylcoumarin [Fukumoto 2013]; benzyloxycarbonyl-Arg-Arg-7-amido-4-methylcoumarin + H2O -> benzyloxycarbonyl-Arg-Arg + 7-amino-4-methylcoumarin [Fukumoto 2013]; benzyloxycarbonyl-Arg-Thr-Lys-Arg-7-amido-4-methylcoumarin + H2O -> benzyloxycarbonyl-Arg-Thr-Lys-Arg + 7-amino-4-methylcoumarin [Fukumoto 2013]; benzyloxycarbonyl-Leu-Lys-Arg-7-amido-4-methylcoumarin + H2O -> benzyloxycarbonyl-Leu-Lys-Arg + 7-amino-4-methylcoumarin [Fukumoto 2013]
Activators (+) in Trypanosoma brucei: cysteine [Coetzer 2008]; dithiothreitol [Coetzer 2008]; glutathione [Coetzer 2008]
Inhibitors (-) in Trypanosoma brucei: iodoacetamide [Morty 2005a]; NEM (Cys256 is the reactive cysteine residue that mediates OpdB inhibition. Cys256 adducts occlude the P1 substrate-binding site, preventing substrate binding) [Morty 2005a]; 3,4-dichloroisocoumarin (non-peptide irreversible serine-peptidase inhibitor) [Coetzer 2008]; 4-(2-aminoethyl)benzenesulfonylfluoride (non-peptide irreversible serine-peptidase inhibitor) [Coetzer 2008]; 4-methylumbelliferyl-p-guanidobenzoate (active site titrant) [Coetzer 2008]; antipain (reversible competitive inhibitor) [Coetzer 2008]; diisopropylfluorophosphate (non-peptide irreversible serine-peptidase inhibitor) [Coetzer 2008]; iodoacetic acid [Coetzer 2008]; leupeptin (reversible competitive inhibitor) [Coetzer 2008]; N-ethylmaleimide [Coetzer 2008]; p-chloromercuribenzoate (non-peptide irreversible serine-peptidase inhibitor) [Coetzer 2008]; Pentamidine (reversible competitive inhibitor) [Coetzer 2008]; peptidyl chloromethyl ketone (irreversible peptidyl inhibitors) [Coetzer 2008]; peptidyl diazomethyl ketone (irreversible peptidyl inhibitors) [Coetzer 2008]; peptidyl phosphonate alpha-aminoalkyl diphenyl ester (irreversible peptidyl inhibitors) [Coetzer 2008]; protamine (reversible competitive inhibitor) [Coetzer 2008]; suramin (partial non-competitive inhibitor) [Coetzer 2008]; Tos-LysCH2Cl (non-peptide irreversible serine-peptidase inhibitor) [Coetzer 2008]; reducing reagent such as dithiothreitol has no effect on the inactivation of wild type and mutant OPBs by heat and urea treatment [Mohd Ismail 2010]
Ki in Trypanosoma brucei: 0.00000181 mM for antipain [Coetzer 2008]; 0.00001 mM for protamine [Coetzer 2008]; 0.00003 mM for leupeptin [Coetzer 2008]; 0.0034 mM for Pentamidine [Coetzer 2008]; 0.0067 mM for suramin [Coetzer 2008]
KM in Trypanosoma brucei: 0.0001 mM for 2-aminobenzoyl-AGGRVAGQ-N-(2,4-dinitrophenyl)ethylenediamine (pH 8.0, 37°C) [Hemerly 2003]; 0.0003 mM for 2-aminobenzoyl-AGGRFAGQ-N-(2,4-dinitrophenyl)ethylenediamine (pH 8.0, 37°C) [Hemerly 2003]; 0.0003 mM for 2-aminobenzoyl-AGGRTAGQ-N-(2,4-dinitrophenyl)ethylenediamine (pH 8.0, 37°C) [Hemerly 2003]; 0.0004 mM for 2-aminobenzoyl-AGGRYAGQ-N-(2,4-dinitrophenyl)ethylenediamine (pH 8.0, 37°C) [Hemerly 2003]; 0.0004 mM for 2-aminobenzoyl-AGGRNAGQ-N-(2,4-dinitrophenyl)ethylenediamine (pH 8.0, 37°C) [Hemerly 2003]; 0.0005 mM for 2-aminobenzoyl-AGGRIAGQ-N-(2,4-dinitrophenyl)ethylenediamine (pH 8.0, 37°C) [Hemerly 2003]; 0.0005 mM for 2-aminobenzoyl-AGGRSAGQ-N-(2,4-dinitrophenyl)ethylenediamine (pH 8.0, 37°C) [Hemerly 2003]; 0.0005 mM for 2-aminobenzoyl-AGGRQAGQ-N-(2,4-dinitrophenyl)ethylenediamine (pH 8.0, 37°C) [Hemerly 2003]; 0.0005 mM for 2-aminobenzoyl-AGGRHAGQ-N-(2,4-dinitrophenyl)ethylenediamine (pH 8.0, 37°C) [Hemerly 2003]; 0.0006 mM for 2-aminobenzoyl-AGSRGAGQ-N-(2,4-dinitrophenyl)ethylenediamine (pH 8.0, 37°C) [Hemerly 2003]; 0.0006 mM for 2-aminobenzoyl-AGGRLAGQ-N-(2,4-dinitrophenyl)ethylenediamine (pH 8.0, 37°C) [Hemerly 2003]; 0.0009 mM for 2-aminobenzoyl-AMGRGAGQ-N-(2,4-dinitrophenyl)ethylenediamine (pH8.0, 37°C) [Hemerly 2003]; 0.001 mM for 2-aminobenzoyl-APGRGAGQ-N-(2,4-dinitrophenyl)ethylenediamine (pH8.0, 37°C) [Hemerly 2003]; 0.0011 mM for 2-aminobenzoyl-AGGRGAPQ-N-(2,4-dinitrophenyl)ethylenediamine (pH 8.0, 37°C) [Hemerly 2003]; 0.0011 mM for 2-aminobenzoyl-AGGRGAGQ-N-(2,4-dinitrophenyl)ethylenediamine (pH 8.0, 37°C) [Hemerly 2003]; 0.0012 mM for 2-aminobenzoyl-AGIRGAGQ-N-(2,4-dinitrophenyl)ethylenediamine (pH 8.0, 37°C) [Hemerly 2003]; 0.0012 mM for 2-aminobenzoyl-AGGRGPGQ-N-(2,4-dinitrophenyl)ethylenediamine (pH 8.0, 37°C) [Hemerly 2003]; 0.0013 mM for 2-aminobenzoyl-ALGRGAGQ-N-(2,4-dinitrophenyl)ethylenediamine (pH 8.0, 37°C) [Hemerly 2003]; 0.0014 mM for 2-aminobenzoyl-AGVRGAGQ-N-(2,4-dinitrophenyl)ethylenediamine (pH 8.0, 37°C) [Hemerly 2003]; 0.0014 mM for 2-aminobenzoyl-AGQRGAGQ-N-(2,4-dinitrophenyl)ethylenediamine (pH 8.0, 37°C) [Hemerly 2003]; 0.0014 mM for 2-aminobenzoyl-AGGREAGQ-N-(2,4-dinitrophenyl)ethylenediamine (pH 8.0, 37°C) [Hemerly 2003]; 0.0015 mM for 2-aminobenzoyl-AGGRDAGQ-N-(2,4-dinitrophenyl)ethylenediamine (pH 8.0, 37°C) [Hemerly 2003]; 0.0018 mM for 2-aminobenzoyl-AYGRGAGQ-N-(2,4-dinitrophenyl)ethylenediamine (pH 8.0, 37°C) [Hemerly 2003]; 0.0018 mM for 2-aminobenzoyl-ATGRGAGQ-N-(2,4-dinitrophenyl)ethylenediamine (pH 8.0, 37°C) [Hemerly 2003]
KM in Trypanosoma brucei: 0.0019 mM for 2-aminobenzoyl-AQGRGAGQ-N-(2,4-dinitrophenyl)ethylenediamine (pH 8.0, 37°C) [Hemerly 2003]; 0.0019 mM for 2-aminobenzoyl-AGLRGAGQ-N-(2,4-dinitrophenyl)ethylenediamine (pH 8.0, 37°C) [Hemerly 2003]; 0.0019 mM for 2-aminobenzoyl-AGTRGAGQ-N-(2,4-dinitrophenyl)ethylenediamine (pH 8.0, 37°C) [Hemerly 2003]; 0.002 mM for 2-aminobenzoyl-AGGRGASQ-N-(2,4-dinitrophenyl)ethylenediamine (pH 8.0, 37°C) [Hemerly 2003]; 0.002 mM for 2-aminobenzoyl-AIGRGAGQ-N-(2,4-dinitrophenyl)ethylenediamine (pH 8.0, 37°C) [Hemerly 2003]; 0.0021 mM for 2-aminobenzoyl-AGGRGFGQ-N-(2,4-dinitrophenyl)ethylenediamine (pH 8.0, 37°C) [Hemerly 2003]; 0.0023 mM for 2-aminobenzoyl-ASGRGAGQ-N-(2,4-dinitrophenyl)ethylenediamine (pH 8.0, 37°C) [Hemerly 2003]; 0.0023 mM for 2-aminobenzoyl-AGGRGQGQ-N-(2,4-dinitrophenyl)ethylenediamine (pH 8.0, 37°C) [Hemerly 2003]; 0.0024 mM for 2-aminobenzoyl-AGFRGAGQ-N-(2,4-dinitrophenyl)ethylenediamine (pH 8.0, 37°C) [Hemerly 2003]; 0.0025 mM for 2-aminobenzoyl-AGMRGAGQ-N-(2,4-dinitrophenyl)ethylenediamine (pH 8.0, 37°C) [Hemerly 2003]; 0.0026 mM for 2-aminobenzoyl-AVGRGAGQ-N-(2,4-dinitrophenyl)ethylenediamine (pH 8.0, 37°C) [Hemerly 2003]; 0.0028 mM for 2-aminobenzoyl-AGGRGAPQ-N-(2,4-dinitrophenyl)ethylenediamine (pH 8.0, 37°C) [Hemerly 2003]; 0.003 mM for 2-aminobenzoyl-AGGRGMGQ-N-(2,4-dinitrophenyl)ethylenediamine (pH 8.0, 37°C) [Hemerly 2003]; 0.0031 mM for 2-aminobenzoyl-AGGRGAMQ-N-(2,4-dinitrophenyl)ethylenediamine (pH 8.0, 37°C) [Hemerly 2003]; 0.0032 mM for 2-aminobenzoyl-AFGRGAGQ-N-(2,4-dinitrophenyl)ethylenediamine (pH 8.0, 37°C) [Hemerly 2003]; 0.0032 mM for 2-aminobenzoyl-AHGRGAGQ-N-(2,4-dinitrophenyl)ethylenediamine (pH 8.0, 37°C) [Hemerly 2003]; 0.0032 mM for 2-aminobenzoyl-AGGRGSGQ-N-(2,4-dinitrophenyl)ethylenediamine (pH 8.0, 37°C) [Hemerly 2003]; 0.0033 mM for 2-aminobenzoyl-AGGRGHGQ-N-(2,4-dinitrophenyl)ethylenediamine (pH 8.0, 37°C) [Hemerly 2003]; 0.0033 mM for 2-aminobenzoyl-AGERGAGQ-N-(2,4-dinitrophenyl)ethylenediamine (pH 8.0, 37°C) [Hemerly 2003]; 0.0034 mM for 2-aminobenzoyl-AGGRGAHQ-N-(2,4-dinitrophenyl)ethylenediamine (pH 8.0, 37°C) [Hemerly 2003]; 0.0036 mM for 2-aminobenzoyl-ADGRGAGQ-N-(2,4-dinitrophenyl)ethylenediamine (pH 8.0, 37°C) [Hemerly 2003]; 0.004 mM for 2-aminobenzoyl-AGNRGAGQ-N-(2,4-dinitrophenyl)ethylenediamine (pH 8.0, 37°C) [Hemerly 2003]; 0.0044 mM for 2-aminobenzoyl-AGGRGYGQ-N-(2,4-dinitrophenyl)ethylenediamine (pH 8.0, 37°C) [Hemerly 2003]; 0.0046 mM for 2-aminobenzoyl-AGGRGNGQ-N-(2,4-dinitrophenyl)ethylenediamine (pH 8.0, 37°C) [Hemerly 2003]
KM in Trypanosoma brucei: 0.0048 mM for 2-aminobenzoyl-AGKRGAGQ-N-(2,4-dinitrophenyl)ethylenediamine (pH 8.0, 37°C) [Hemerly 2003]; 0.0052 mM for 2-aminobenzoyl-AGGRGLGQ-N-(2,4-dinitrophenyl)ethylenediamine (pH 8.0, 37°C) [Hemerly 2003]; 0.0057 mM for 2-aminobenzoyl-AGGRGAYQ-N-(2,4-dinitrophenyl)ethylenediamine (pH 8.0, 37°C) [Hemerly 2003]; 0.0057 mM for 2-aminobenzoyl-AGGRGADQ-N-(2,4-dinitrophenyl)ethylenediamine (pH 8.0, 37°C) [Hemerly 2003]; 0.0058 mM for 2-aminobenzoyl-AGGRGTGQ-N-(2,4-dinitrophenyl)ethylenediamine (pH 8.0, 37°C) [Hemerly 2003]; 0.0059 mM for 2-aminobenzoyl-AGGRGANQ-N-(2,4-dinitrophenyl)ethylenediamine (pH 8.0, 37°C) [Hemerly 2003]; 0.0069 mM for 2-aminobenzoyl-AGGRMAGQ-N-(2,4-dinitrophenyl)ethylenediamine (pH 8.0, 37°C) [Hemerly 2003]; 0.0077 mM for 2-aminobenzoyl-AGYRGAGQ-N-(2,4-dinitrophenyl)ethylenediamine (pH 8.0, 37°C) [Hemerly 2003]; 0.008 mM for 2-aminobenzoyl-AGGRGDGQ-N-(2,4-dinitrophenyl)ethylenediamine (pH 8.0, 37°C) [Hemerly 2003]; 0.0082 mM for 2-aminobenzoyl-AGPRGAGQ-N-(2,4-dinitrophenyl)ethylenediamine (pH 8.0, 37°C) [Hemerly 2003]; 0.0083 mM for 2-aminobenzoyl-ANGRGAGQ-N-(2,4-dinitrophenyl)ethylenediamine (pH 8.0, 37°C) [Hemerly 2003]; 0.0088 mM for 2-aminobenzoyl-AGGRGAQQ-N-(2,4-dinitrophenyl)ethylenediamine (pH 8.0, 37°C) [Hemerly 2003]; 0.0091 mM for 2-aminobenzoyl-AGGRGAVQ-N-(2,4-dinitrophenyl)ethylenediamine (pH 8.0, 37°C) [Hemerly 2003]; 0.0097 mM for 2-aminobenzoyl-AGGRGAFQ-N-(2,4-dinitrophenyl)ethylenediamine (pH 8.0, 37°C) [Hemerly 2003]; 0.01 mM for 2-aminobenzoyl-AGGRGEGQ-N-(2,4-dinitrophenyl)ethylenediamine (pH 8.0, 37°C) [Hemerly 2003]; 0.012 mM for 2-aminobenzoyl-AGGRGALQ-N-(2,4-dinitrophenyl)ethylenediamine (pH 8.0, 37°C) [Hemerly 2003]; 0.013 mM for 2-aminobenzoyl-AGDRGAGQ-N-(2,4-dinitrophenyl)ethylenediamine (pH 8.0, 37°C) [Hemerly 2003]; 0.02 mM for 2-aminobenzoyl-AGGRGVGQ-N-(2,4-dinitrophenyl)ethylenediamine (pH 8.0, 37°C) [Hemerly 2003]; 0.031 mM for 2-aminobenzoyl-AGGRGAIQ-N-(2,4-dinitrophenyl)ethylenediamine (pH 8.0, 37°C) [Hemerly 2003]; 0.00268 mM for benzyloxycarbonyl-L-Arg-7-amido-4-methylcoumarin (wild type enzyme, at 37°C) [Mohd Ismail 2010]; 0.00334 mM for benzoyl-L-Arg-7-amido-4-methylcoumarin (wild type enzyme, at 37°C) [Mohd Ismail 2010]; 0.00525 mM for benzyloxycarbonyl-L-Arg-7-amido-4-methylcoumarin (mutant enzyme E609A, at 37°C) [Mohd Ismail 2010]; 0.00528 mM for benzoyl-L-Arg-7-amido-4-methylcoumarin (mutant enzyme E609Q, at 37°C) [Mohd Ismail 2010]; 0.00568 mM for benzoyl-L-Arg-7-amido-4-methylcoumarin (mutant enzyme E610Q, at 37°C) [Mohd Ismail 2010]
KM in Trypanosoma brucei: 0.00586 mM for benzyloxycarbonyl-L-Arg-7-amido-4-methylcoumarin (mutant enzyme E610Q, at 37°C) [Mohd Ismail 2010]; 0.00637 mM for benzyloxycarbonyl-L-Arg-7-amido-4-methylcoumarin (mutant enzyme E609L, at 37°C) [Mohd Ismail 2010]; 0.0069 mM for benzyloxycarbonyl-L-Arg-7-amido-4-methylcoumarin (mutant enzyme E609F, at 37°C) [Mohd Ismail 2010]; 0.00728 mM for benzyloxycarbonyl-L-Arg-7-amido-4-methylcoumarin (mutant enzyme E607Q/E609Q, at 37°C) [Mohd Ismail 2010]; 0.00807 mM for benzyloxycarbonyl-L-Arg-7-amido-4-methylcoumarin (mutant enzyme E609Q, at 37°C) [Mohd Ismail 2010]; 0.00904 mM for benzoyl-L-Arg-7-amido-4-methylcoumarin (mutant enzyme E609L, at 37°C) [Mohd Ismail 2010]; 0.00913 mM for benzoyl-L-Arg-7-amido-4-methylcoumarin (mutant enzyme E609F, at 37°C) [Mohd Ismail 2010]; 0.0101 mM for benzoyl-L-Arg-7-amido-4-methylcoumarin (mutant enzyme E609A, at 37°C) [Mohd Ismail 2010]; 0.0113 mM for benzoyl-L-Arg-7-amido-4-methylcoumarin (mutant enzyme E607Q, at 37°C) [Mohd Ismail 2010]; 0.0127 mM for benzoyl-L-Arg-7-amido-4-methylcoumarin (mutant enzyme E607Q/E609Q, at 37°C) [Mohd Ismail 2010]; 0.0127 mM for benzyloxycarbonyl-L-Arg-7-amido-4-methylcoumarin (mutant enzyme E609Q/E610Q, at 37°C) [Mohd Ismail 2010]; 0.015 mM for benzyloxycarbonyl-L-Arg-7-amido-4-methylcoumarin (mutant enzyme E607Q, at 37°C) [Mohd Ismail 2010]; 0.0173 mM for benzoyl-L-Arg-7-amido-4-methylcoumarin (mutant enzyme E609Q/E610Q, at 37°C) [Mohd Ismail 2010]; 0.0184 mM for benzoyl-L-Arg-7-amido-4-methylcoumarin (mutant enzyme E609R, at 37°C) [Mohd Ismail 2010]; 0.0215 mM for benzyloxycarbonyl-L-Arg-7-amido-4-methylcoumarin (mutant enzyme E609R, at 37°C) [Mohd Ismail 2010]; 0.00017 mM for N2-benzyloxycarbonyl-Arg-Arg-7-amido-4-methylcoumarin (mutant E524Q, pH not specified in the publication, temperature not specified in the publication) [Fukumoto 2013]; 0.00027 mM for N2-benzyloxycarbonyl-Arg-Arg-7-amido-4-methylcoumarin (wild-type, pH not specified in the publication, temperature not specified in the publication) [Fukumoto 2013]; 0.00029 mM for benzyloxycarbonyl-Arg-Thr-Lys-Arg-7-amido-4-methylcoumarin (mutant E524Q, pH not specified in the publication, temperature not specified in the publication) [Fukumoto 2013]; 0.00036 mM for benzyloxycarbonyl-Leu-Lys-Arg-7-amido-4-methylcoumarin (mutant E524Q, pH not specified in the publication, temperature not specified in the publication) [Fukumoto 2013]; 0.00043 mM for N2-benzyloxycarbonyl-Arg-Arg-7-amido-4-methylcoumarin (mutant E490Q, pH not specified in the publication, temperature not specified in the publication) [Fukumoto 2013]
KM in Trypanosoma brucei: 0.00063 mM for benzyloxycarbonyl-Arg-Thr-Lys-Arg-7-amido-4-methylcoumarin (wild-type, pH not specified in the publication, temperature not specified in the publication) [Fukumoto 2013]; 0.00078 mM for benzyloxycarbonyl-Arg-Thr-Lys-Arg-7-amido-4-methylcoumarin (mutant R689A, pH not specified in the publication, temperature not specified in the publication) [Fukumoto 2013]; 0.0011 mM for benzyloxycarbonyl-Arg-Thr-Lys-Arg-7-amido-4-methylcoumarin (mutant E490Q, pH not specified in the publication, temperature not specified in the publication) [Fukumoto 2013]; 0.00117 mM for benzyloxycarbonyl-Leu-Lys-Arg-7-amido-4-methylcoumarin (wild-type, pH not specified in the publication, temperature not specified in the publication) [Fukumoto 2013]; 0.00268 mM for benzoyl-Arg-7-amido-4-methylcoumarin (wild-type, pH not specified in the publication, temperature not specified in the publication) [Fukumoto 2013]; 0.00334 mM for benzoyloxycarbonyl-Phe-Arg-7-amido-4-methylcoumarin (wild-type, pH not specified in the publication, temperature not specified in the publication) [Fukumoto 2013]; 0.00365 mM for benzyloxycarbonyl-Leu-Lys-Arg-7-amido-4-methylcoumarin (mutant E490Q, pH not specified in the publication, temperature not specified in the publication) [Fukumoto 2013]; 0.00421 mM for benzoyloxycarbonyl-Phe-Arg-7-amido-4-methylcoumarin (mutant E524Q, pH not specified in the publication, temperature not specified in the publication) [Fukumoto 2013]; 0.00493 mM for N2-benzyloxycarbonyl-Arg-Arg-7-amido-4-methylcoumarin (mutant R689A, pH not specified in the publication, temperature not specified in the publication) [Fukumoto 2013]; 0.00564 mM for benzoyl-Arg-7-amido-4-methylcoumarin (mutant E524Q, pH not specified in the publication, temperature not specified in the publication) [Fukumoto 2013]; 0.00596 mM for N2-benzyloxycarbonyl-Arg-Arg-7-amido-4-methylcoumarin (mutant E172Q, pH not specified in the publication, temperature not specified in the publication) [Fukumoto 2013]; 0.00846 mM for benzoyl-Arg-7-amido-4-methylcoumarin (mutant E490Q, pH not specified in the publication, temperature not specified in the publication) [Fukumoto 2013]; 0.00856 mM for benzyloxycarbonyl-Leu-Lys-Arg-7-amido-4-methylcoumarin (mutant R689A, pH not specified in the publication, temperature not specified in the publication) [Fukumoto 2013]; 0.0106 mM for benzyloxycarbonyl-Arg-Thr-Lys-Arg-7-amido-4-methylcoumarin (mutant E172Q, pH not specified in the publication, temperature not specified in the publication) [Fukumoto 2013]
KM in Trypanosoma brucei: 0.0108 mM for benzoyloxycarbonyl-Phe-Arg-7-amido-4-methylcoumarin (mutant E490Q, pH not specified in the publication, temperature not specified in the publication) [Fukumoto 2013]; 0.0177 mM for benzyloxycarbonyl-Leu-Lys-Arg-7-amido-4-methylcoumarin (mutant E172Q, pH not specified in the publication, temperature not specified in the publication) [Fukumoto 2013]; 0.0185 mM for benzoyloxycarbonyl-Phe-Arg-7-amido-4-methylcoumarin (mutant R689A, pH not specified in the publication, temperature not specified in the publication) [Fukumoto 2013]; 0.0212 mM for benzoyl-Arg-7-amido-4-methylcoumarin (mutant E172Q, pH not specified in the publication, temperature not specified in the publication) [Fukumoto 2013]; 0.034 mM for benzoyloxycarbonyl-Phe-Arg-7-amido-4-methylcoumarin (mutant E172Q, pH not specified in the publication, temperature not specified in the publication) [Fukumoto 2013]; 0.0411 mM for benzoyl-Arg-7-amido-4-methylcoumarin (mutant R689A, pH not specified in the publication, temperature not specified in the publication) [Fukumoto 2013]
kcat in Trypanosoma brucei: 1.7 s-1 for 2-aminobenzoyl-AGSRGAGQ-N-(2,4-dinitrophenyl)ethylenediamine (pH 8.0, 37°C) [Hemerly 2003]; 1.8 s-1 for 2-aminobenzoyl-AGERGAGQ-N-(2,4-dinitrophenyl)ethylenediamine (pH 8.0, 37°C) [Hemerly 2003]; 2.6 s-1 for 2-aminobenzoyl-AGGRVAGQ-N-(2,4-dinitrophenyl)ethylenediamine (pH 8.0, 37°C) [Hemerly 2003]; 3 s-1 for 2-aminobenzoyl-AGDRGAGQ-N-(2,4-dinitrophenyl)ethylenediamine (pH 8.0, 37°C) [Hemerly 2003]; 3.1 s-1 for 2-aminobenzoyl-AGGRGAPQ-N-(2,4-dinitrophenyl)ethylenediamine (pH 8.0, 37°C) [Hemerly 2003]; 4 s-1 for 2-aminobenzoyl-AGGRIAGQ-N-(2,4-dinitrophenyl)ethylenediamine (pH 8.0, 37°C) [Hemerly 2003]; 4.1 s-1 for 2-aminobenzoyl-AGGRLAGQ-N-(2,4-dinitrophenyl)ethylenediamine (pH 8.0, 37°C) [Hemerly 2003]; 4.4 s-1 for 2-aminobenzoyl-APGRGAGQ-N-(2,4-dinitrophenyl)ethylenediamine (pH 8.0, 37°C) [Hemerly 2003]; 4.8 s-1 for 2-aminobenzoyl-ADGRGAGQ-N-(2,4-dinitrophenyl)ethylenediamine (pH 8.0, 37°C) [Hemerly 2003]; 4.9 s-1 for 2-aminobenzoyl-AGVRGAGQ-N-(2,4-dinitrophenyl)ethylenediamine (pH 8.0, 37°C) [Hemerly 2003]; 5.9 s-1 for 2-aminobenzoyl-AGGRGAGQ-N-(2,4-dinitrophenyl)ethylenediamine (pH 8.0, 37°C) [Hemerly 2003]; 6.6 s-1 for 2-aminobenzoyl-AGIRGAGQ-N-(2,4-dinitrophenyl)ethylenediamine (pH 8.0, 37°C) [Hemerly 2003]; 7.1 s-1 for 2-aminobenzoyl-AGNRGAGQ-N-(2,4-dinitrophenyl)ethylenediamine (pH 8.0, 37°C) [Hemerly 2003]; 7.5 s-1 for 2-aminobenzoyl-AGGRGPGQ-N-(2,4-dinitrophenyl)ethylenediamine (pH 8.0, 37°C) [Hemerly 2003]; 9.2 s-1 for 2-aminobenzoyl-AGGRHAGQ-N-(2,4-dinitrophenyl)ethylenediamine (pH 8.0, 37°C) [Hemerly 2003]; 9.2 s-1 for 2-aminobenzoyl-AGGRGQGQ-N-(2,4-dinitrophenyl)ethylenediamine (pH 8.0, 37°C) [Hemerly 2003]; 9.8 s-1 for 2-aminobenzoyl-AGGRGSGQ-N-(2,4-dinitrophenyl)ethylenediamine (pH 8.0, 37°C) [Hemerly 2003]; 10 s-1 for 2-aminobenzoyl-AGQRGAGQ-N-(2,4-dinitrophenyl)ethylenediamine (pH 8.0, 37°C) [Hemerly 2003]; 11 s-1 for 2-aminobenzoyl-AGGRFAGQ-N-(2,4-dinitrophenyl)ethylenediamine (pH 8.0, 37°C) [Hemerly 2003]; 11 s-1 for 2-aminobenzoyl-AGGRGMGQ-N-(2,4-dinitrophenyl)ethylenediamine (pH 8.0, 37°C) [Hemerly 2003]; 11 s-1 for 2-aminobenzoyl-AGGRGNGQ-N-(2,4-dinitrophenyl)ethylenediamine (pH 8.0, 37°C) [Hemerly 2003]; 12 s-1 for 2-aminobenzoyl-AGGRTAGQ-N-(2,4-dinitrophenyl)ethylenediamine (pH 8.0, 37°C) [Hemerly 2003]; 12 s-1 for 2-aminobenzoyl-AGGRSAGQ-N-(2,4-dinitrophenyl)ethylenediamine (pH 8.0, 37°C) [Hemerly 2003]; 12 s-1 for 2-aminobenzoyl-AGGRQAGQ-N-(2,4-dinitrophenyl)ethylenediamine (pH 8.0, 37°C) [Hemerly 2003]

References:
[Hemerly 2003] Hemerly, J.P.; Oliveira, V.; Del Nery, E.; Morty, R.E.; Andrews, N.W.; Juliano, M.A.; Juliano, L. Subsite specificity (S3, S2, S1', S2' and S3') of oligopeptidase B from Trypanosoma cruzi and Trypanosoma brucei using fluorescent quenched peptides: comparative study and identification of specific carboxypeptidase activity (2003), Biochem. J., 373, 933-939.
[Morty 2005a] Morty, R.E.; Shih, A.Y.; Fulop, V.; Andrews, N.W. Identification of the reactive cysteine residues in oligopeptidase B from Trypanosoma brucei (2005), FEBS Lett., 579, 2191-2196.
[Rea 2006] Rea, D.; Hazell, C.; Andrews, N.W.; Morty, R.E.; Fueloep, V. Expression, purification and preliminary crystallographic analysis of oligopeptidase B from Trypanosoma brucei (2006), Acta Crystallogr. Sect. F, 62, 808-810.
[Coetzer 2008] Coetzer, T.H.; Goldring, J.P.; Huson, L.E. Oligopeptidase B: a processing peptidase involved in pathogenesis (2008), Biochimie, 90, 336-344.
[Mohd Ismail 2010] Mohd Ismail, N.I.; Yuasa, T.; Yuasa, K.; Nambu, Y.; Nisimoto, M.; Goto, M.; Matsuki, H.; Inoue, M.; Nagahama, M.; Tsuji, A. A critical role for highly conserved Glu(610) residue of oligopeptidase B from Trypanosoma brucei in thermal stability (2010), J. Biochem., 147, 201-211.
[Fukumoto 2013] Fukumoto, J.; Ismail, N.I.; Kubo, M.; Kinoshita, K.; Inoue, M.; Yuasa, K.; Nishimoto, M.; Matsuki, H.; Tsuji, A. Possible role of inter-domain salt bridges in oligopeptidase B from Trypanosoma brucei: critical role of Glu172 of non-catalytic beta-propeller domain in catalytic activity and Glu490 of catalytic domain in stability of OPB (2013), J. Biochem., 154, 465-473.